A compound

[Properties]
- Formula: C6H13O7PS
- Exact mass: 260.0120
- Mol weight: 260.20

[Reactions]
- S-Methyl-5-thio-D-ribose 1-phosphate <=> this compound (R04420, EC 5.3.1.23)
- this compound <=> 2,3-Diketo-5-methylthiopentyl-1-phosphate + H2O (R07392, EC 4.2.1.109)
- this compound <=> Glycerone phosphate + (2-Methylthio)acetaldehyde (R12613, EC 4.1.2.62)
- this compound <=> S-Methyl-1-thio-D-xylulose 5-phosphate (R12718, EC 5.3.3.23)
- this compound <=> S-Methyl-1-thio-D-ribulose 5-phosphate (R12719, EC 5.3.3.23)

[Pathways]
- Cysteine and methionine metabolism (map00270)
- Metabolic pathways (map01100)

[Modules]
- Methionine salvage pathway (M00034)

Name of this compound: S-Methyl-5-thio-D-ribulose 1-phosphate
KEGG compound C04582
Also called: 5-(Methylsulfanyl)-D-ribulose 1-phosphate

[Cross-references]
- PubChem: 7183
- PDB-CCD: MRU[PDBj]
- NIKKAJI: J2.752.046D
